Decrease, Coupling of oxidative phosphorylation leads to Increase, Mitochondrial swelling
Key event relationship 2796, AOP-Wiki
Upstream event: Decrease, Coupling of oxidative phosphorylation
Downstream event: Increase, Mitochondrial swelling

Part of:
- Uncoupling of oxidative phosphorylation leading to growth inhibition via mitochondrial swelling (AOP 268)